Methane metabolism in an organism that the file does not name
Subsystem of OptFlux repository model iMF721, a genome-scale metabolic model of an organism that the file does not name. It holds 2 reactions and 7 genes.
The model file names no subsystems; reactions are grouped by the subsystem or pathway that their identifiers have in BiGG, VMH, KEGG or MetaCyc, so a group may be only a fragment of its pathway.

- D-fructose-1,6-bisphosphate <=> Glycerone-phosphate + Glyceraldehyde3-phosphate in the cytosol. D-Fructose-1,6-bisphosphate D-glyceraldehyde-3-phosphate-lyase (EC 4.1.2.13), encoded by (PSHAa1743) or (PSHAa1093 and PSHAb0548) or (PSHAa0596).
- H2O + D-fructose-1,6-bisphosphate => Phosphate + H+ + D-fructose-6-phosphate in the cytosol. D-Fructose-1,6-bisphosphate 1-phosphohydrolase (EC 3.1.3.11), encoded by (PSHAa1742) or (PSHAa0463 and PSHAb0549).